Adenosine Triphosphate (part 1 of 8)
Homo sapiens, Comparative Toxicogenomics Database, MeSH D000255

Adenosine Triphosphate results in increased expression of mRNA:
- FSCN1, RHOF, S100A10, S100A11, S100A4, S100A6, S100P (PMID 29733962)
- CAT (PMID 22129738)

Adenosine Triphosphate results in increased activity of protein:
- MAPK1, MAPK3 (PMID 24300283)
- KCNJ15 (PMID 15328350)
- LIPE (PMID 7155675)
- P2RX4 (PMID 10860929)
- P2RX7 (PMID 19023039)
- P2RY2 (PMID 11527950)

Adenosine Triphosphate binds to protein:
- ABCB1 (PMID 32497533)
- ABCC1 (PMID 15355964)
- ABCC6 (PMID 11880368)
- P2RY11 (PMID 21503959)
- PIK3CA (PMID 18754654)

Adenosine Triphosphate results in increased phosphorylation of protein:
- MAPK1, MAPK3 (PMID 15034929)
- ATP7B (PMID 19405516)
- EGFR (PMID 26104857)

Adenosine Triphosphate affects the activity of protein:
- ABCC1, ABCC2, ABCC4 (PMID 32472168)

Adenosine Triphosphate results in decreased activity of protein:
- AKT1 (PMID 24300283)
- ENPP7 (PMID 12885774)
- PANX1 (PMID 19023039)

Adenosine Triphosphate results in increased expression of protein:
- SOD1, TXN (PMID 22129738)
- IL6 (PMID 24793913)

Adenosine Triphosphate results in increased secretion of protein modified form:
- APP (PMID 22906069)

Adenosine Triphosphate results in increased expression of:
- CASP3 (PMID 19448140)

Adenosine Triphosphate results in increased secretion of protein:
- GH1 (PMID 12471042)

Adenosine Triphosphate deficiency results in decreased activity of protein:
- KCNH2 (PMID 12531891)

Adenosine Triphosphate results in decreased stability of protein:
- SLC2A1 (PMID 11420438)

Adenosine Triphosphate results in decreased expression of protein:
- TIMM17A (PMID 24315374)

Interactions in context:
- Adenosine Triphosphate affects the reaction [ABCA8 protein results in increased uptake of estradiol-17 beta-glucuronide] (PMID 12379217)
- ABCB1 protein binds to and results in increased hydrolysis of Adenosine Triphosphate (PMID 14978246)
- ABCB1 protein results in increased hydrolysis of Adenosine Triphosphate (PMID 18829547, 18955043, 22233293)
- aurapten promotes the reaction [ABCB1 protein results in increased hydrolysis of Adenosine Triphosphate] (PMID 18955043)
- [Cobalt results in increased activity of ABCB1 protein] which results in increased hydrolysis of Adenosine Triphosphate (PMID 2900677)
- Crizotinib promotes the reaction [ABCB1 protein results in increased hydrolysis of Adenosine Triphosphate] (PMID 22233293)
- Disulfiram affects the reaction [ABCB1 protein results in increased hydrolysis of Adenosine Triphosphate] (PMID 14978246)
- Lapatinib promotes the reaction [ABCB1 protein results in increased hydrolysis of Adenosine Triphosphate] (PMID 18829547)
- [Magnesium results in increased activity of ABCB1 protein] which results in increased hydrolysis of Adenosine Triphosphate (PMID 2900677)
- [Manganese results in increased activity of ABCB1 protein] which results in increased hydrolysis of Adenosine Triphosphate (PMID 2900677)
- nobiletin promotes the reaction [ABCB1 protein results in increased hydrolysis of Adenosine Triphosphate] (PMID 18955043)
- Adenosine Triphosphate promotes the reaction [ABCB11 protein results in increased uptake of fexofenadine] (PMID 18245269)
- ABCC1 protein binds to and results in increased degradation of Adenosine Triphosphate (PMID 15459206)
- ABCC1 protein binds to and results in increased hydrolysis of Adenosine Triphosphate (PMID 14978246, 18336795)
- ABCC1 protein mutant form binds to and results in increased hydrolysis of Adenosine Triphosphate (PMID 18336795)
- ABCC1 protein results in increased hydrolysis of Adenosine Triphosphate (PMID 16156793, 18955043)
- [Adenosine Triphosphate affects the activity of ABCC1 protein] which results in increased transport of Acetaminophen metabolite (PMID 32472168)
- Adenosine Triphosphate binds to and affects the folding of ABCC1 protein (PMID 11278000, 15838832)
- Adenosine Triphosphate promotes the reaction [ABCC1 protein affects the transport of Bilirubin] (PMID 15245331)
- Adenosine Triphosphate promotes the reaction [ABCC1 protein affects the transport of estradiol-17 beta-glucuronide] (PMID 15459206)
- Adenosine Triphosphate promotes the reaction [ABCC1 protein affects the transport of Leukotriene C4] (PMID 15355964, 15459206)
- daidzein promotes the reaction [ABCC1 protein results in increased hydrolysis of Adenosine Triphosphate] (PMID 16156793)
- Disulfiram affects the reaction [ABCC1 protein results in increased hydrolysis of Adenosine Triphosphate] (PMID 14978246)
- hesperetin promotes the reaction [ABCC1 protein results in increased hydrolysis of Adenosine Triphosphate] (PMID 16156793)
- naringenin promotes the reaction [ABCC1 protein results in increased hydrolysis of Adenosine Triphosphate] (PMID 16156793)
- nobiletin promotes the reaction [ABCC1 protein results in increased hydrolysis of Adenosine Triphosphate] (PMID 18955043)
- Quercetin affects the reaction [ABCC1 protein results in increased hydrolysis of Adenosine Triphosphate] (PMID 16156793)
- Resveratrol promotes the reaction [ABCC1 protein results in increased hydrolysis of Adenosine Triphosphate] (PMID 16156793)
- Silymarin inhibits the reaction [ABCC1 protein results in increased hydrolysis of Adenosine Triphosphate] (PMID 16156793)
- ABCC2 protein affects the metabolism of Adenosine Triphosphate (PMID 22027652)
- [Adenosine Triphosphate affects the activity of ABCC2 protein] which results in increased transport of Acetaminophen metabolite (PMID 32472168)
- Adenosine Triphosphate affects the reaction [ABCC2 protein results in increased transport of Mercury] (PMID 24039982)
- [Adenosine Triphosphate co-treated with ABCC2 protein] results in increased uptake of estradiol-17 beta-glucuronide (PMID 32003934)
- verlukast inhibits the reaction [[Adenosine Triphosphate co-treated with ABCC2 protein] results in increased uptake of estradiol-17 beta-glucuronide] (PMID 32003934)
- ABCC4 protein binds to and results in increased hydrolysis of Adenosine Triphosphate (PMID 14978246)
- ABCC4 protein results in increased hydrolysis of Adenosine Triphosphate (PMID 16156793)
- [Adenosine Triphosphate affects the activity of ABCC4 protein] which results in increased transport of Acetaminophen metabolite (PMID 32472168)
- daidzein promotes the reaction [ABCC4 protein results in increased hydrolysis of Adenosine Triphosphate] (PMID 16156793)
- Disulfiram inhibits the reaction [ABCC4 protein results in increased hydrolysis of Adenosine Triphosphate] (PMID 14978246)
- hesperetin promotes the reaction [ABCC4 protein results in increased hydrolysis of Adenosine Triphosphate] (PMID 16156793)
- naringenin promotes the reaction [ABCC4 protein results in increased hydrolysis of Adenosine Triphosphate] (PMID 16156793)
- Quercetin affects the reaction [ABCC4 protein results in increased hydrolysis of Adenosine Triphosphate] (PMID 16156793)
- Quercetin inhibits the reaction [Alprostadil promotes the reaction [ABCC4 protein results in increased hydrolysis of Adenosine Triphosphate]] (PMID 16156793)
- Resveratrol promotes the reaction [ABCC4 protein results in increased hydrolysis of Adenosine Triphosphate] (PMID 16156793)
- Silymarin inhibits the reaction [ABCC4 protein results in increased hydrolysis of Adenosine Triphosphate] (PMID 16156793)
- Silymarin inhibits the reaction [Alprostadil promotes the reaction [ABCC4 protein results in increased hydrolysis of Adenosine Triphosphate]] (PMID 16156793)
- ABCG2 protein results in increased hydrolysis of Adenosine Triphosphate (PMID 18829547)
- [Adenosine Triphosphate co-treated with ABCG2 protein] results in increased uptake of estrone sulfate (PMID 32003934)
- Lapatinib promotes the reaction [ABCG2 protein results in increased hydrolysis of Adenosine Triphosphate] (PMID 18829547)
- Sulfasalazine inhibits the reaction [[Adenosine Triphosphate co-treated with ABCG2 protein] results in increased uptake of estrone sulfate] (PMID 32003934)
- [ABL1 protein mutant form co-treated with Adenosine Triphosphate] results in increased phosphorylation of CRKL protein (PMID 19366808)
- ABL1 protein mutant form results in increased chemical synthesis of Adenosine Triphosphate (PMID 33070465)
- Sorafenib inhibits the reaction [[ABL1 protein mutant form co-treated with Adenosine Triphosphate] results in increased phosphorylation of CRKL protein] (PMID 19366808)
- [ACSL5 protein affects the susceptibility to Palmitic Acid] which affects the abundance of Adenosine Triphosphate (PMID 32347412)
- 3-(5-(2,3-dichlorophenyl)-1H-tetrazol-1-yl)methylpyridine inhibits the reaction [[[lipopolysaccharide, Escherichia coli O111 B4 co-treated with Adenosine Triphosphate] results in increased secretion of Biological Factors] which results in increased expression of ACTA2 mRNA] (PMID 32721574)
- 3-(5-(2,3-dichlorophenyl)-1H-tetrazol-1-yl)methylpyridine inhibits the reaction [[[lipopolysaccharide, Escherichia coli O111 B4 co-treated with Adenosine Triphosphate] results in increased secretion of Biological Factors] which results in increased expression of ACTA2 protein] (PMID 32721574)
- Adenosine Triphosphate promotes the reaction [lipopolysaccharide, Escherichia coli O111 B4 results in increased expression of ACTA2 mRNA] (PMID 32721574)
- Adenosine Triphosphate promotes the reaction [lipopolysaccharide, Escherichia coli O111 B4 results in increased expression of ACTA2 protein] (PMID 32721574)
- Adenosine Triphosphate promotes the reaction [[lipopolysaccharide, Escherichia coli O111 B4 results in increased secretion of Biological Factors] which results in increased expression of ACTA2 mRNA] (PMID 32721574)
- Adenosine Triphosphate promotes the reaction [[lipopolysaccharide, Escherichia coli O111 B4 results in increased secretion of Biological Factors] which results in increased expression of ACTA2 protein] (PMID 32721574)
- ethyl 6-(N-(2-chloro-4-fluorophenyl)sulfamoyl)cyclohex-1-ene-1-carboxylate inhibits the reaction [[[lipopolysaccharide, Escherichia coli O111 B4 co-treated with Adenosine Triphosphate] results in increased secretion of Biological Factors] which results in increased expression of ACTA2 mRNA] (PMID 32721574)
- ethyl 6-(N-(2-chloro-4-fluorophenyl)sulfamoyl)cyclohex-1-ene-1-carboxylate inhibits the reaction [[[lipopolysaccharide, Escherichia coli O111 B4 co-treated with Adenosine Triphosphate] results in increased secretion of Biological Factors] which results in increased expression of ACTA2 protein] (PMID 32721574)
- L 709049 inhibits the reaction [[[lipopolysaccharide, Escherichia coli O111 B4 co-treated with Adenosine Triphosphate] results in increased secretion of Biological Factors] which results in increased expression of ACTA2 mRNA] (PMID 32721574)
- L 709049 inhibits the reaction [[[lipopolysaccharide, Escherichia coli O111 B4 co-treated with Adenosine Triphosphate] results in increased secretion of Biological Factors] which results in increased expression of ACTA2 protein] (PMID 32721574)
- [[lipopolysaccharide, Escherichia coli O111 B4 co-treated with Adenosine Triphosphate] results in increased secretion of Biological Factors] which results in increased expression of ACTA2 mRNA (PMID 32721574)
- [[lipopolysaccharide, Escherichia coli O111 B4 co-treated with Adenosine Triphosphate] results in increased secretion of Biological Factors] which results in increased expression of ACTA2 protein (PMID 32721574)
- Alcohols inhibits the reaction [Adenosine Triphosphate results in decreased activity of AKT1 protein] (PMID 24300283)
- ALK protein binds to Adenosine Triphosphate (PMID 22072639)
- ALK protein mutant form promotes the reaction [ALK protein binds to Adenosine Triphosphate] (PMID 22072639)
- [ALK protein mutant form promotes the reaction [ALK protein binds to Adenosine Triphosphate]] which results in decreased susceptibility to Crizotinib (PMID 22072639)
- Adenosine Triphosphate inhibits the reaction [Hydrogen Peroxide results in decreased secretion of APP protein modified form] (PMID 22906069)
- Adenosine Triphosphate inhibits the reaction [Rotenone results in decreased secretion of APP protein modified form] (PMID 22906069)
- Rotenone inhibits the reaction [Adenosine Triphosphate results in increased secretion of APP protein modified form] (PMID 22906069)
- Sodium Azide inhibits the reaction [Adenosine Triphosphate results in increased secretion of APP protein modified form] (PMID 22906069)
- [Copper co-treated with Adenosine Triphosphate] results in increased phosphorylation of ATP7A protein (PMID 20964302)
- [Copper co-treated with Adenosine Triphosphate] results in increased phosphorylation of ATP7B protein (PMID 20964302)
- [Adenosine Triphosphate binds to P2RY11 protein] which results in decreased expression of BCL2 protein (PMID 21503959)
- [BCR protein mutant form co-treated with Adenosine Triphosphate] results in increased phosphorylation of CRKL protein (PMID 19366808)
- Sorafenib inhibits the reaction [[BCR protein mutant form co-treated with Adenosine Triphosphate] results in increased phosphorylation of CRKL protein] (PMID 19366808)
- BIRC5 protein results in increased abundance of Adenosine Triphosphate (PMID 32497533)
- Acetylcysteine inhibits the reaction [[Lipopolysaccharides co-treated with Adenosine Triphosphate] results in increased expression of CASP1 protein] (PMID 34217685)
- [Adenosine Triphosphate co-treated with lipopolysaccharide, E coli O55-B5] results in increased cleavage of CASP1 protein (PMID 33524445)
- [Adenosine Triphosphate co-treated with lipopolysaccharide, Escherichia coli O111 B4] results in increased activity of and results in increased cleavage of CASP1 protein (PMID 37001609)
- [Adenosine Triphosphate co-treated with Lipopolysaccharides] results in increased expression of CASP1 mRNA (PMID 24149798)
- [Adenosine Triphosphate co-treated with Lipopolysaccharides] results in increased secretion of and results in increased activity of CASP1 protein (PMID 24149798)
- Carbonyl Cyanide m-Chlorophenyl Hydrazone inhibits the reaction [[Adenosine Triphosphate co-treated with lipopolysaccharide, E coli O55-B5] results in increased cleavage of CASP1 protein] (PMID 33524445)
- dapansutrile inhibits the reaction [[lipopolysaccharide, E coli O55-B5 co-treated with Adenosine Triphosphate] results in increased activity of CASP1 protein] (PMID 29378952)
- fraxinellone inhibits the reaction [[Lipopolysaccharides co-treated with Adenosine Triphosphate] results in increased activity of CASP1 protein] (PMID 25448682)
- HK1 protein affects the reaction [[Adenosine Triphosphate co-treated with lipopolysaccharide, Escherichia coli O111 B4] results in increased activity of CASP1 protein] (PMID 37001609)
- HK1 protein affects the reaction [hydroxysafflor yellow A inhibits the reaction [[Adenosine Triphosphate co-treated with lipopolysaccharide, Escherichia coli O111 B4] results in increased activity of CASP1 protein]] (PMID 37001609)
- hydroxysafflor yellow A inhibits the reaction [[Adenosine Triphosphate co-treated with lipopolysaccharide, Escherichia coli O111 B4] results in increased activity of and results in increased cleavage of CASP1 protein] (PMID 37001609)
- KN 62 inhibits the reaction [[Lipopolysaccharides co-treated with Adenosine Triphosphate] results in increased cleavage of CASP1 protein] (PMID 26586371)
- [lipopolysaccharide, E coli O55-B5 co-treated with Adenosine Triphosphate] results in increased activity of CASP1 protein (PMID 29378952)
- [lipopolysaccharide, E coli O55-B5 co-treated with Adenosine Triphosphate] results in increased expression of CASP1 mRNA (PMID 29378952)
- [lipopolysaccharide, Escherichia coli O111 B4 co-treated with Adenosine Triphosphate] results in increased cleavage of CASP1 protein (PMID 38401882)
- [lipopolysaccharide, Escherichia coli O111 B4 co-treated with Adenosine Triphosphate] results in increased expression of CASP1 protein modified form (PMID 32721574)
- [Lipopolysaccharides co-treated with Adenosine Triphosphate] results in increased activity of CASP1 protein (PMID 25448682)
- [Lipopolysaccharides co-treated with Adenosine Triphosphate] results in increased cleavage of and results in increased secretion of CASP1 protein (PMID 38135199)
- [Lipopolysaccharides co-treated with Adenosine Triphosphate] results in increased cleavage of CASP1 protein (PMID 18604214, 26431797, 26586371)
- [Lipopolysaccharides co-treated with Adenosine Triphosphate] results in increased expression of and results in increased cleavage of CASP1 protein (PMID 35131329)
- [Lipopolysaccharides co-treated with Adenosine Triphosphate] results in increased expression of CASP1 protein (PMID 34217685, 36847822)
- Luteolin inhibits the reaction [[Lipopolysaccharides co-treated with Adenosine Triphosphate] results in increased expression of CASP1 protein] (PMID 34217685)
- malvidin inhibits the reaction [[Lipopolysaccharides co-treated with Adenosine Triphosphate] results in increased cleavage of and results in increased secretion of CASP1 protein] (PMID 38135199)
- mitochondrial uncoupler BAM15 inhibits the reaction [[Adenosine Triphosphate co-treated with lipopolysaccharide, E coli O55-B5] results in increased cleavage of CASP1 protein] (PMID 33524445)
- N-(1,2,3,5,6,7-hexahydro-S-indacen-4-ylcarbamoyl)-4-(2-hydroxy-2-propanyl)-2-furansulfonamide affects the reaction [[lipopolysaccharide, Escherichia coli O111 B4 co-treated with Adenosine Triphosphate] results in increased cleavage of CASP1 protein] (PMID 38401882)
- N-(1,2,3,5,6,7-hexahydro-S-indacen-4-ylcarbamoyl)-4-(2-hydroxy-2-propanyl)-2-furansulfonamide inhibits the reaction [[lipopolysaccharide, Escherichia coli O111 B4 co-treated with Adenosine Triphosphate] results in increased expression of CASP1 protein modified form] (PMID 32721574)
- neoisoliquiritin affects the reaction [[lipopolysaccharide, Escherichia coli O111 B4 co-treated with Adenosine Triphosphate] results in increased cleavage of CASP1 protein] (PMID 38401882)
- Niclosamide inhibits the reaction [[Adenosine Triphosphate co-treated with lipopolysaccharide, E coli O55-B5] results in increased cleavage of CASP1 protein] (PMID 33524445)
- Resveratrol inhibits the reaction [[Adenosine Triphosphate co-treated with Lipopolysaccharides] results in increased expression of CASP1 mRNA] (PMID 24149798)
- Resveratrol inhibits the reaction [[Adenosine Triphosphate co-treated with Lipopolysaccharides] results in increased secretion of and results in increased activity of CASP1 protein] (PMID 24149798)
- ubiquinone-O inhibits the reaction [[Lipopolysaccharides co-treated with Adenosine Triphosphate] results in increased expression of CASP1 protein] (PMID 36847822)
- Adenosine Triphosphate inhibits the reaction [chromium hexavalent ion results in increased activity of CASP3 protein] (PMID 24732427)
- Suramin inhibits the reaction [Adenosine Triphosphate results in increased expression of CASP3] (PMID 19448140)
- [Adenosine Triphosphate co-treated with Lipopolysaccharides] results in increased expression of CASP4 mRNA (PMID 24149798)
- [Adenosine Triphosphate co-treated with Lipopolysaccharides] results in increased secretion of and results in increased activity of CASP4 protein (PMID 24149798)
- Resveratrol inhibits the reaction [[Adenosine Triphosphate co-treated with Lipopolysaccharides] results in increased expression of CASP4 mRNA] (PMID 24149798)
- Resveratrol inhibits the reaction [[Adenosine Triphosphate co-treated with Lipopolysaccharides] results in increased secretion of and results in increased activity of CASP4 protein] (PMID 24149798)
- 3-((3-trifluoromethyl)phenyl)-5-((3-carboxyphenyl)methylene)-2-thioxo-4-thiazolidinone inhibits the reaction [Adenosine Triphosphate promotes the reaction [CFTR protein results in increased export of Chlorides]] (PMID 20675434)
- Adenosine Triphosphate affects the reaction [Curcumin results in increased activity of CFTR protein mutant form] (PMID 17178710)
- Adenosine Triphosphate binds to and results in increased activity of CFTR protein (PMID 15623556)
- Adenosine Triphosphate promotes the reaction [CFTR protein results in increased export of Chlorides] (PMID 20675434)
- [Phosphatidylinositol 4,5-Diphosphate co-treated with Adenosine Triphosphate] results in increased activity of CFTR protein (PMID 14710196)
- Adenosine Triphosphate promotes the reaction [CHORDC1 protein binds to PPP5C protein] (PMID 23184943)
- Adenosine Triphosphate promotes the reaction [CHORDC1 protein binds to SUGT1 protein] (PMID 23184943)
- 3-(5-(2,3-dichlorophenyl)-1H-tetrazol-1-yl)methylpyridine inhibits the reaction [[[lipopolysaccharide, Escherichia coli O111 B4 co-treated with Adenosine Triphosphate] results in increased secretion of Biological Factors] which results in increased expression of COL1A1 mRNA] (PMID 32721574)
- 3-(5-(2,3-dichlorophenyl)-1H-tetrazol-1-yl)methylpyridine inhibits the reaction [[[lipopolysaccharide, Escherichia coli O111 B4 co-treated with Adenosine Triphosphate] results in increased secretion of Biological Factors] which results in increased expression of COL1A1 protein] (PMID 32721574)
- Adenosine Triphosphate promotes the reaction [lipopolysaccharide, Escherichia coli O111 B4 results in increased expression of COL1A1 mRNA] (PMID 32721574)
- Adenosine Triphosphate promotes the reaction [lipopolysaccharide, Escherichia coli O111 B4 results in increased expression of COL1A1 protein] (PMID 32721574)
- Adenosine Triphosphate promotes the reaction [[lipopolysaccharide, Escherichia coli O111 B4 results in increased secretion of Biological Factors] which results in increased expression of COL1A1 mRNA] (PMID 32721574)
- Adenosine Triphosphate promotes the reaction [[lipopolysaccharide, Escherichia coli O111 B4 results in increased secretion of Biological Factors] which results in increased expression of COL1A1 protein] (PMID 32721574)
- ethyl 6-(N-(2-chloro-4-fluorophenyl)sulfamoyl)cyclohex-1-ene-1-carboxylate inhibits the reaction [[[lipopolysaccharide, Escherichia coli O111 B4 co-treated with Adenosine Triphosphate] results in increased secretion of Biological Factors] which results in increased expression of COL1A1 mRNA] (PMID 32721574)
- ethyl 6-(N-(2-chloro-4-fluorophenyl)sulfamoyl)cyclohex-1-ene-1-carboxylate inhibits the reaction [[[lipopolysaccharide, Escherichia coli O111 B4 co-treated with Adenosine Triphosphate] results in increased secretion of Biological Factors] which results in increased expression of COL1A1 protein] (PMID 32721574)
- L 709049 inhibits the reaction [[[lipopolysaccharide, Escherichia coli O111 B4 co-treated with Adenosine Triphosphate] results in increased secretion of Biological Factors] which results in increased expression of COL1A1 mRNA] (PMID 32721574)
- L 709049 inhibits the reaction [[[lipopolysaccharide, Escherichia coli O111 B4 co-treated with Adenosine Triphosphate] results in increased secretion of Biological Factors] which results in increased expression of COL1A1 protein] (PMID 32721574)
- [[lipopolysaccharide, Escherichia coli O111 B4 co-treated with Adenosine Triphosphate] results in increased secretion of Biological Factors] which results in increased expression of COL1A1 mRNA (PMID 32721574)
- [[lipopolysaccharide, Escherichia coli O111 B4 co-treated with Adenosine Triphosphate] results in increased secretion of Biological Factors] which results in increased expression of COL1A1 protein (PMID 32721574)
- [Carbonyl Cyanide p-Trifluoromethoxyphenylhydrazone results in decreased activity of COMT protein] which results in decreased abundance of Adenosine Triphosphate (PMID 14975680)
- [Tolcapone results in decreased activity of COMT protein] which results in decreased abundance of Adenosine Triphosphate (PMID 14975680)
- COX3 protein results in increased abundance of Adenosine Triphosphate (PMID 17428446)
- [Bezafibrate results in increased activity of CPT2 protein] which results in increased abundance of Adenosine Triphosphate (PMID 21816645)
- Carnitine promotes the reaction [[Bezafibrate results in increased activity of CPT2 protein] which results in increased abundance of Adenosine Triphosphate] (PMID 21816645)
- [CSF2 protein affects the susceptibility to stearic acid] which affects the abundance of Adenosine Triphosphate (PMID 32347412)
- Adenosine Triphosphate binds to [CSNK2A1 protein binds to CSNK2A1 protein binds to CSNK2B protein binds to CSNK2B protein] (PMID 21174434)
- silmitasertib inhibits the reaction [Adenosine Triphosphate binds to [CSNK2A1 protein binds to CSNK2A1 protein binds to CSNK2B protein binds to CSNK2B protein]] (PMID 21174434)
- Adenosine Triphosphate inhibits the reaction [Cesium-137 results in increased expression of DUSP1 protein] (PMID 32941855)
- AZ10606120 inhibits the reaction [Adenosine Triphosphate promotes the reaction [Cesium-137 results in decreased expression of DUSP1 protein]] (PMID 32941855)
- Adenosine Triphosphate inhibits the reaction [Cesium-137 results in increased expression of DUSP6 protein] (PMID 32941855)
- AZ10606120 inhibits the reaction [Adenosine Triphosphate promotes the reaction [Cesium-137 results in decreased expression of DUSP6 protein]] (PMID 32941855)
- sodium arsenite promotes the reaction [Adenosine Triphosphate results in increased phosphorylation of EGFR protein] (PMID 26104857)
- Adenosine Triphosphate promotes the reaction [Toluene 2,4-Diisocyanate results in increased expression of ENPP2 protein] (PMID 26072274)
- 2,4,3',5'-tetramethoxystilbene inhibits the reaction [F2 protein results in increased secretion of Adenosine Triphosphate] (PMID 35288162)
- calmidazolium affects the reaction [F2 protein results in increased secretion of Adenosine Triphosphate] (PMID 2030746)
- F2 protein results in increased abundance of Adenosine Triphosphate (PMID 15342215)
- F2 protein results in increased secretion of Adenosine Triphosphate (PMID 2030746, 35288162)
- Fendiline affects the reaction [F2 protein results in increased secretion of Adenosine Triphosphate] (PMID 2030746)
- Quercetin inhibits the reaction [F2 protein results in increased abundance of Adenosine Triphosphate] (PMID 15342215)
- Resveratrol inhibits the reaction [F2 protein results in increased abundance of Adenosine Triphosphate] (PMID 15342215)
- [RWJ-56110 co-treated with 2,4,3',5'-tetramethoxystilbene] inhibits the reaction [F2 protein results in increased secretion of Adenosine Triphosphate] (PMID 35288162)
- [[FAM66C mRNA binds to and results in decreased expression of MIR23 mRNA] which results in increased expression of KCND2 protein] which results in increased abundance of Adenosine Triphosphate (PMID 34418280)
- FAM66C mRNA results in increased abundance of Adenosine Triphosphate (PMID 34418280)
- FASN protein promotes the reaction [Rosiglitazone promotes the reaction [PPARG protein results in decreased abundance of Adenosine Triphosphate]] (PMID 26670611)
- FASN protein results in decreased abundance of Adenosine Triphosphate (PMID 26670611)
- Protein Kinase Inhibitors inhibits the reaction [FASN protein results in decreased abundance of Adenosine Triphosphate] (PMID 26670611)
- [FIBH protein binds to FIB-L protein] which results in decreased abundance of Adenosine Triphosphate (PMID 29719092)
